Organism: Saccharopolyspora erythraea (strain ATCC 11635 / DSM 40517 / JCM 4748 / NBRC 13426 / NCIMB 8594 / NRRL 2338)

Sub-pathway: L-glutamate 5-semialdehyde from L-glutamate
Step 2 of 2: Gamma-glutamyl phosphate reductase, gene proA (SACE_1424), UniProt A4F9M1, EC 1.2.1.41
  L-glutamate 5-semialdehyde + phosphate + NADP(+) = L-glutamyl 5-phosphate + NADPH + H(+) [RHEA:19541]
  Location: Cytoplasm
  Evidence for the pathway: by sequence model

Pathway: L-proline biosynthesis (amino-acid biosynthesis) in Saccharopolyspora erythraea (strain ATCC 11635 / DSM 40517 / JCM 4748 / NBRC 13426 / NCIMB 8594 / NRRL 2338).
